# SLC36A4
Type: protein
Organism: Homo sapiens
Identifier: Q6YBV0
Protein name: Neutral amino acid uniporter 4

Targets:
1. SLC36A4 up-regulates the quantity of proline (small molecule) by relocalization. PMID 21097500
2. SLC36A4 up-regulates the quantity of tryptophan (small molecule) by relocalization. PMID 21097500